alpha-L-Fuc-(1->2)-beta-D-Gal-(1->4)-beta-D-GlcNAc-(1->3)-beta-D-Gal-(1->4)-beta-D-GlcNAc-(1->3)-beta-D-Gal-(1->4)-beta-D-Glc-(1->1')-Cer (Homo sapiens): relations recorded in Recon X
The pairs below are inferred automatically from reactions and complexes. Any citations are for those, not for the pair itself.

alpha-L-Fuc-(1->2)-beta-D-Gal-(1->4)-beta-D-GlcNAc-(1->3)-beta-D-Gal-(1->4)-beta-D-GlcNAc-(1->3)-beta-D-Gal-(1->4)-beta-D-Glc-(1->1')-Cer is produced from GDP-L-fucose(2-) [PMID 2118655]; poly(N-acetyllactosamine) [PMID 2118655].
alpha-L-Fuc-(1->2)-beta-D-Gal-(1->4)-beta-D-GlcNAc-(1->3)-beta-D-Gal-(1->4)-beta-D-GlcNAc-(1->3)-beta-D-Gal-(1->4)-beta-D-Glc-(1->1')-Cer is used to produce UDP(3-) [PMID 2121736, 11421346, 12198488]; alpha-D-Gal-(1->3)-[alpha-L-Fuc-(1->2)]-beta-D-Gal-(1->4)-beta-D-GlcNAc-(1->3)-beta-D-Gal-(1->4)-beta-D-GlcNAc-(1->3)-beta-D-Gal-(1->4)-beta-D-Glc-(1<->1')-Cer [PMID 2121736, 11421346, 12198488]; alpha-D-GalNAc-(1->3)-[alpha-L-Fuc-(1->2)]-beta-D-Gal-(1->4)-beta-D-GlcNAc-(1->3)-beta-D-Gal-(1->4)-beta-D-GlcNAc-(1->3)-beta-D-Gal-(1->4)-beta-D-Glc-(1->1')-Cer [PMID 2121736, 11421346, 12198488].
alpha-L-Fuc-(1->2)-beta-D-Gal-(1->4)-beta-D-GlcNAc-(1->3)-beta-D-Gal-(1->4)-beta-D-GlcNAc-(1->3)-beta-D-Gal-(1->4)-beta-D-Glc-(1->1')-Cer reacts with GDP-L-fucose(2-) [PMID 10386598]; UDP-D-galactose(2-) [PMID 2121736, 11421346, 12198488]; UDP-N-acetyl-D-galactosamine(2-) [PMID 2121736, 11421346, 12198488].